gamma-glutamylglutamate
Homo sapiens, Comparative Toxicogenomics Database, MeSH C082810

Effects on cell and tissue processes:
- [sodium arsenite affects amino acid metabolic process] which results in increased abundance of gamma-glutamylglutamate, in Hep G2 Cells (PMID 38734222)
- [bufalin affects organophosphate metabolic process] which results in decreased abundance of gamma-glutamylglutamate, in A549 Cells (PMID 36924737)
